Candidate Homo sapiens genes, from OCR of the figure and alias matching: SYK, ITCH, CBL

Caption: Antigen binding drives two concurrent events; signaling and Ag-BCR internalization. A fraction of Ag-BCR complexes not involved in signaling are internalized via an AP-2/CCP-dependent pathway (green arrow), mediated by the membrane proximal ITAM YxxØ motif of CD79B (see text). The ultimate intracellular fate of these complexes (delayed delivery to MIIC?) is currently unclear. A second population of Ag-BCR complexes within lipid rafts undergoes signaling-dependent ubiquitination (Ag-BCR-ubi) by either c-Cbl, Cbl-b and/or Itch (, see text). Endocytosis of these Ag-BCR-ubi complexes via a poorly defined mechanism that may not be CCP (see text), results in their rapid delivery to the limiting membrane (LM) of multi-vesicular body (MVB)-like MIIC (red arrow). Recognition of these Ag-BCR-ubi complexes by the ESCRT/Hrs complex (possibly via a flotillin-dependent mechanism, see text) results in Ag-BCR de-ubiquitination and delivery to nascent intra-lumenal vesicles (ILV). Within ILV, Ag-BCR complexes associate with M1 paired MHC class II molecules (see text), associated with the class II chaperone HLA-DM/H-2M (DM). Within this MHC class II peptide loading complex (PLC), DM catalyzes Ag release from the BCR and the binding of antigen-derived peptides to the class II molecule. The PLC may also facilitate the transfer of the BCR CD79 signaling module to these nascent peptide-class II complexes. The resulting ILV peptide-MHC class II-CD79 complexes are then delivered to the MIIC LM by “back-fusion” and then to the cell surface for recognition by CD4 T cells.
Paper: The Immunobiology of Ubiquitin-Dependent B Cell Receptor Functions. James R. Drake. Mol Immunol. 2018 Sep;101:146-154. PMC6138560, Figure 2
Pathway figure: Immunobiology of Ubiquitin-Dependent B Cell Receptor Functions
